SynGO synapse annotation of MYO9B
Organism: Homo sapiens
Type: Gene Ontology causal activity model
Rationale: Figure 9a,b: immunofluorescence imaging of cultured hippocampal neurons showed overexpressed myosin IXb (MYO9B) showed enrichment in spine heads 1.6 times that of mCherry.. Experimental description: M&M: "Briefly, the hippocampi of embryonal day 17 Wistar rat fetuses of either sex were dissected and brains obtained." "mCherry-tagged SWAP-70, myosin IXb, and myosin IIb constructs were kind gifts from Martin Bähler (SWAP-70 and Myosin IXb, WestfalianWilhelms-University, Münster, Germany) and Alan Rick Horwitz (MHCIIb, University of Virginia, USA)." Human protein was overexpressed, also for mutated sequence (Figure 8)
Gene products: MYO9B

Annotated activities:
1. activity of MYO9B [cell-based assay, confocal microscopy, over expression analysis: PMID 30123108]
   occurs in: postsynaptic actin cytoskeleton (part of hippocampal formation) [PMID 30123108]